Glycerol degradation via glycerol kinase pathway in Shewanella woodyi (strain ATCC 51908 / MS32)

Class: Polyol metabolism

Sub-pathway: sn-glycerol 3-phosphate from glycerol
Step 1 of 1: Glycerol kinase, gene glpK (Swoo_4544), UniProt B1KKY8, EC 2.7.1.30
  glycerol + ATP = sn-glycerol 3-phosphate + ADP + H(+) [RHEA:21644]
  Regulation: Inhibited by fructose 1,6-bisphosphate (FBP).
  Evidence for the pathway: by sequence model
